MNXR156300: Exchange of 15-Keto-Prostaglandin F2A

Reaction: 15-oxoprostaglandin F2alpha (MNXM1104949) [side 1] = 15-oxoprostaglandin F2alpha (MNXM1104949) [side 2]
Mass and charge balanced. Transport between compartments.
Compounds:
- 15-oxoprostaglandin F2alpha (MNXM1104949; chebi:133409), C20H31O5, charge -1, SMILES CCCCCC(=O)/C=C/[C@@H]1[C@@H](C/C=C\CCCC(=O)[O-])[C@@H](O)C[C@H]1O

The same reaction in each source database:
- BiGG EX_15kprostgf2_e (Exchange of 15-Keto-Prostaglandin F2A): 15-Keto-Prostaglandin F2A [model boundary] = 15-Keto-Prostaglandin F2A [extracellular]
